MNXR152480: UDP-glucose:isoflavone 7-O-beta-D-glucosyltransferase

Reaction: UDP + glycitin + H(+) = UDP-alpha-D-glucose + glycitein
Mass and charge balanced.
Compounds:
- UDP (MNXM1102128; chebi:58223), C9H11N2O12P2, charge -3, SMILES O=C1C=CN([C@@H]2O[C@H](COP(=O)([O-])OP(=O)([O-])[O-])[C@@H](O)[C@H]2O)C(=O)N1
- glycitin (MNXM1372046; chebi:80373), C22H22O10, charge 0, SMILES COC1=C(O[C@@H]2O[C@H](CO)[C@@H](O)[C@H](O)[C@H]2O)C=C2OC=C(C3=CC=C(O)C=C3)C(=O)C2=C1
- H(+) (MNXM1; mnx:PROTON), H, charge 1, SMILES [H+]
- UDP-alpha-D-glucose (MNXM1364019; chebi:58885), C15H22N2O17P2, charge -2, SMILES O=C1C=CN([C@@H]2O[C@H](COP(=O)([O-])OP(=O)([O-])O[C@H]3O[C@H](CO)[C@@H](O)[C@H](O)[C@H]3O)[C@@H](O)[C@H]2O)C(=O)N1
- glycitein (MNXM738126; chebi:34778), C16H12O5, charge 0, SMILES COC1=C(O)C=C2OC=C(C3=CC=C(O)C=C3)C(=O)C2=C1
EC numbers: 2.4.1.170 (isoflavone 7-O-glucosyltransferase)

The same reaction in each source database:
- KEGG R07718 (UDP-glucose:isoflavone 7-O-beta-D-glucosyltransferase): Glycitein + UDP-glucose <=> Glycitin + UDP
- ModelSEED rxn07532 (UDP-glucose:isoflavone 7-O-beta-D-glucosyltransferase; R07718): UDP-glucose + H+ + Glycitein = UDP + Glycitin
